D-glycero-D-manno-heptose 7-phosphate biosynthesis in Dechloromonas aromatica (strain RCB)

Class: Carbohydrate biosynthesis

Sub-pathway: D-glycero-alpha-D-manno-heptose 7-phosphate and D-glycero-beta-D-manno-heptose 7-phosphate from sedoheptulose 7-phosphate
Step 1 of 1: Phosphoheptose isomerase, gene gmhA (Daro_0501), UniProt Q47IS3, EC 5.3.1.28
  2 D-sedoheptulose 7-phosphate = D-glycero-alpha-D-manno-heptose 7-phosphate + D-glycero-beta-D-manno-heptose 7-phosphate [RHEA:27489]
  Cofactors: Zn(2+)
  Location: Cytoplasm
  Evidence for the pathway: by sequence model
